Pathway figure: Agonist (e.g., epinephrine, norepinephrine) binds adrenergic receptors
Paper: G Protein-Coupled Receptors (GPCRs)-Mediated Calcium Signaling in Ovarian Cancer: Focus on GPCRs activated by Neurotransmitters and Inflammation-Associated Molecules. Dragoș-Valentin Predescu, et al. Int J Mol Sci. 2019 Nov;20(22):5568. PMC6888001, F3

Caption: The agonist (e.g., epinephrine, norepinephrine) binds adrenergic receptors. α1, β1, β2, and β3 receptors couple the PLC signaling pathway with a stimulatory effect (+) that triggers intracellular calcium release (↑ Ca2+), while α2, β2, and β3 couple the AC signaling pathway with an inhibitory effect (-) that induces cAMP decrease (↓ cAMP). Adrenergic receptors are contributing to the invasive potential of ovarian cancer cells and to increased ovarian tumor recurrence in patients.
